Curated chemical-gene interactions, Comparative Toxicogenomics Database
Organism: Sus scrofa

Effects on cell and tissue processes:
- [deoxynivalenol affects regulation of cellular metabolic process] which results in decreased abundance of the compound, in Intestinal Mucosa, Cell Line (PMID 35307453)

Compound: glycyl-4-hydroxyproline (MeSH C043938)
